Relations of Homo sapiens ACSS2 in PathBank, through Pathway Commons
Pathway Commons derived these pairs by rule from the database's reactions. Any PMIDs belong to those reactions, and may not test the pair.

ACSS2 catalyses a step that follows the step catalysed by ACAA2; ACAT1 [PMID 10843999, 17371050]; ACAT2 [PMID 7911016, 9380443, 10843999, 12623130, 15733928]; ACSS1; ACSS3; ADCY2; AMDHD2 [PMID 10843999, 12623130]; ASPA [PMID 10843999, 16669630, 17027983, 17194761]; BAAT [PMID 2037576, 8034703, 9153233, 10092594, 10578051, 10817395 and 12 more]; COASY [PMID 10843999, 11923312, 11994049, 12623130, 14514684]; CS; ENPP1 [PMID 3741411, 6884990, 10843999, 10884298, 12239217, 12543708 and 2 more]; GCAT [PMID 10843999]; GLYAT [PMID 10843999]; GMPS; GNAS; GNPNAT1 [PMID 10843999, 12623130, 18675810]; HADHA; HADHB; HMGCS1 [PMID 1358203, 7913309, 10843999, 12623130]; HMGCS2 [PMID 1358203, 7893153, 10843999, 12623130]; MARS1; MAT2A; MAT2B; NADSYN1.
ACSS2 catalyses a step that follows the step catalysed by NUDT12 [PMID 3741411, 6884990, 10843999, 10884298, 12239217, 12543708 and 2 more]; PRPS1L1; SUCLG1; SUCLG2.
ACSS2 catalyses a step that precedes the step catalysed by ACAA2; ACAT1 [PMID 10843999, 17371050]; ACAT2 [PMID 7911016, 9380443, 10843999, 12623130, 15733928]; ADCY2; ADSL; AK1 [PMID 10843999, 12623130]; AMPD1 [PMID 1400401, 1429593, 2345176, 9857047, 10843999, 12623130]; APRT; ASNS; ASPA; CS; DARS1; DERA; ENPP1; EPRS1; GCAT [PMID 10843999]; GCK; GCLC; GCLM; GNAS; GNPNAT1 [PMID 10843999, 12623130, 18675810]; HADHA; HADHB; HMGCS1 [PMID 1358203, 7913309, 10843999, 12623130]; HMGCS2 [PMID 1358203, 7893153, 10843999, 12623130].
ACSS2 catalyses a step that precedes the step catalysed by MARS1; MAT2A; MAT2B; NADK; NADSYN1; NARS1; PFKL [PMID 7061426, 7150652, 8717435, 16906315]; PRPS1L1; SEPHS2.